Ortholog: iron-siderophore transport system permease protein
KEGG ortholog K25284
Symbol: yclN, ceuB

[Functional classification]
* KEGG Orthology (KO) > Brite Hierarchies > Protein families: signaling and cellular processes > Transporters
* Transporters > ABC transporters, prokaryotic type > Metallic cation, iron-siderophore and vitamin B12 transporters > Iron-siderophore transporter

[Genes in model organisms]
* Bacillus subtilis subsp. subtilis 168: yclN

[Cross-references]
* COG: COG4606
* TC: 3.A.1.14

[References]
* Zawadzka AM et al. Characterization of a Bacillus subtilis transporter for petrobactin, an anthrax stealth siderophore. Proc Natl Acad Sci U S A 106:21854-9 (2009) doi:10.1073/pnas.0904793106
